Pathway figure: Induced Systemic Resistance (ISR) Against Pathogens in the Context of Induced Plant Defences
Paper: Induced Systemic Resistance (ISR) Against Pathogens in the Context of Induced Plant Defences. MARTIN HEIL, et al. Ann Bot. 2002 May 1;89(5):503-512. PMC4233886, F1

Caption: Fig. 1. Variable outcomes of cross‐talk between ISR (induced systemic resistance) and IRH (induced resistance against herbivores) signalling. A, Overview of interactions. On the level of elicitation and production several ‘common factors’ (in green boxes) appear in both signalling pathways (necrosis, cell wall fragments and oxidative burst during elicitation; phenolics and PR proteins on the production level) and might represent factors leading to cross‐resistance phenomena. B, Elicitation by a herbivore. While inducing mainly the octadecanoid pathway, the ‘common’ elicitors might lead to partial induction of ISR signalling. Resources are mainly allocated to herbivore resistance, but some resistance against pathogens is expressed, too. C, Elicitation by a pathogen. The partial induction of the octadecanoid pathway by the ‘common’ elicitors might lead to the occurrence of some early metabolites such as OPDA, but later, the pathway is blocked by the inhibitory effects of SA. On the phenotypic level, only resistance against pathogens is expressed. D, Exogenous elicitation bypasses regulatory mechanisms on the elicitation and the signalling level. The competition between both pathways for limiting resources therefore dominates the outcome and leads to phenotypically visible trade‐offs when both pathways are induced at the same time. See text for further details.
